MNXR172141: alcohol dehydrogenase (nicotinoprotein)

Reaction: 3,4-dimethoxybenzaldehyde (MNXM2607) + 4-(hydroxylamino)-N,N-dimethylaniline (MNXM2616) = N,N-dimethyl-4-nitrosoaniline (MNXM2697) + (3,4-dimethoxyphenyl)methanol (MNXM730489)
Mass and charge balanced.
EC numbers: 1.1.99.36 (alcohol dehydrogenase (nicotinoprotein))

The same reaction in each source database:
- SABIO-RK 14251: Veratryl alcohol + N,N-Dimethyl-4-nitrosoaniline = Veratraldehyde + 4-(Hydroxylamino)-N,N-dimethylaniline
